Pathway: Secondary metabolite biosynthesis
Organism: Aspergillus eucalypticola (strain CBS 122712 / IBT 29274)

Class: Secondary metabolite biosynthesis

Member: Malformin synthetase mlfA, gene mlfA, UniProt A0A317VEE1, EC 6.3.2.-
  Function: Nonribosomal peptide synthetase; part of the gene cluster that mediates the biosynthesis of malformins, cyclic pentapeptides with a disulfide bond between 2 consecutive cysteins, that show potential anti-tumor as well as antimalarial and antitrypanosomal properties (PubMed:30560908). The nonribosomal peptide synthetase mlfA is responsible of the formation of the cyclic pentapeptide (Probable). The malformin biosynthesis clusters in malformin-producing fungi also contain enzymes involved in the formation of the disulfide bond between the two consecutive cysteins within malformins, in addition to additional tailoring enzymes such as methyltransferases or oxidoreductases. They are also composed of up to 4 major facilitator superfamily transporters, and transcription factors probably involved in the regulation of the expression of those clusters (Probable).
  Evidence for the pathway: curator inference (PMID:30560908)
